Enzyme: apulose-4-phosphate transketolase
EC 2.2.1.13
Class: Transferases > Transferring aldehyde or ketonic groups > Transketolases and transaldolases
Systematic name: apulose-4-phosphate:D-glyceraldehyde-3-phosphate glycolaldehydetransferase
Also called: aptAB (gene names)

## Reaction
- apulose 4-phosphate + D-glyceraldehyde 3-phosphate = D-xylulose 5-phosphate + glycerone phosphate

## Reactions in KEGG
- Apulose 4-phosphate + D-Glyceraldehyde 3-phosphate <=> D-Xylulose 5-phosphate + Glycerone phosphate (R12668)

## Substrates
- apulose 4-phosphate; D-glyceraldehyde 3-phosphate

## Products
- D-xylulose 5-phosphate; glycerone phosphate

## Comment
- The enzyme, characterized from several bacterial species, is involved in a catabolic pathway for D-apiose.

## History
- EC 2.2.1.13 created 2020

## References
- Carter MS et al. Functional assignment of multiple catabolic pathways for D-apiose. Nat Chem Biol 14:696-705 (2018) PMID:29867142
